CIR1: innate immunity interactions
Curated in InnateDB. Organism: Homo sapiens.

CIR1 interacts with NKAP (physical association). anti tag coimmunoprecipitation, embryonic kidney cell line, PMID 19409814